Protoporphyrin-IX biosynthesis in Mus musculus (Mouse)

Class: Porphyrin-containing compound metabolism

Sub-pathway: 5-aminolevulinate from glycine
Step 1 of 1: 5-aminolevulinate synthase, non-specific, mitochondrial, gene Alas1, UniProt Q8VC19, EC 2.3.1.37
  succinyl-CoA + glycine + H(+) => 5-aminolevulinate + CO2 + CoA [RHEA:12921]
  Cofactors: pyridoxal 5'-phosphate
  Location: Mitochondrion inner membrane; Peripheral membrane protein
Step 1 of 1: 5-aminolevulinate synthase, erythroid-specific, mitochondrial, gene Alas2, UniProt P08680, EC 2.3.1.37
  succinyl-CoA + glycine + H(+) => 5-aminolevulinate + CO2 + CoA [RHEA:12921] PMID:3557128, PMID:8268805
  Cofactors: pyridoxal 5'-phosphate
  Location: Mitochondrion inner membrane; Peripheral membrane protein. Mitochondrion
  Evidence for the pathway: by similarity

Sub-pathway: coproporphyrinogen-III from 5-aminolevulinate
Step 1 of 4: Delta-aminolevulinic acid dehydratase, gene Alad, UniProt P10518, EC 4.2.1.24
  2 5-aminolevulinate = porphobilinogen + 2 H2O + H(+) [RHEA:24064]
  Cofactors: Zn(2+)
  Regulation: Can alternate between a fully active homooctamer and a low-activity homohexamer. A bound magnesium ion may promote the assembly of the fully active homooctamer. The magnesium-binding site is absent in the low-activity homohexamer. Inhibited by compounds that favor the hexameric state. Inhibited by divalent lead ions. The lead ions partially displace the zinc cofactor.
  Location: Cytoplasm, cytosol
  Evidence for the pathway: by similarity
Step 2 of 4: Porphobilinogen deaminase, gene Hmbs, UniProt P22907, EC 2.5.1.61
  4 porphobilinogen + H2O => hydroxymethylbilane + 4 NH4(+) [RHEA:13185]
  Cofactors: dipyrromethane
  Location: Cytoplasm, cytosol
  Evidence for the pathway: by similarity
Step 3 of 4: Uroporphyrinogen-III synthase, gene Uros, UniProt P51163, EC 4.2.1.75
  hydroxymethylbilane = uroporphyrinogen III + H2O [RHEA:18965] PMID:7607680
  Location: Cytoplasm, cytosol
  Evidence for the pathway: curator inference (PMID:7607680)
Step 4 of 4: Uroporphyrinogen decarboxylase, gene Urod, UniProt P70697, EC 4.1.1.37
  uroporphyrinogen III + 4 H(+) => coproporphyrinogen III + 4 CO2 [RHEA:19865]
  uroporphyrinogen I + 4 H(+) => coproporphyrinogen I + 4 CO2 [RHEA:31239]
  Location: Cytoplasm, cytosol
  Function: Catalyzes the sequential decarboxylation of the four acetate side chains of uroporphyrinogen to form coproporphyrinogen and participates in the fifth step in the heme biosynthetic pathway (PubMed:12297827). Isomer I or isomer III of uroporphyrinogen may serve as substrate, but only coproporphyrinogen III can ultimately be converted to heme (By similarity). In vitro also decarboxylates pentacarboxylate porphyrinogen I (PubMed:8661721).
  Evidence for the pathway: by similarity

Sub-pathway: protoporphyrinogen-IX from coproporphyrinogen-III (O2 route)
Step 1 of 1: Oxygen-dependent coproporphyrinogen-III oxidase, mitochondrial, gene Cpox, UniProt P36552, EC 1.3.3.3
  coproporphyrinogen III + O2 + 2 H(+) => protoporphyrinogen IX + 2 CO2 + 2 H2O [RHEA:18257] PMID:8407975
  Location: Mitochondrion intermembrane space
  Evidence for the pathway: curator inference (PMID:8407975)

Sub-pathway: protoporphyrin-IX from protoporphyrinogen-IX
Step 1 of 1: Protoporphyrinogen oxidase, gene Ppox, UniProt P51175, EC 1.3.3.4
  protoporphyrinogen IX + 3 O2 = protoporphyrin IX + 3 H2O2 [RHEA:25576] PMID:8554330
  Cofactors: FAD
  Regulation: Inhibited by acifluorfen.
  Location: Mitochondrion inner membrane; Peripheral membrane protein; Intermembrane side
  Evidence for the pathway: experimental (PMID:8554330)
